anaerobic aromatic compound degradation (Thauera aromatica) in an organism that the file does not name
Subsystem of Published model mus_musculus, a genome-scale metabolic model of an organism that the file does not name. It holds 2 reactions.
The model file names no subsystems; reactions are grouped by the subsystem or pathway that their identifiers have in BiGG, VMH, KEGG or MetaCyc, so a group may be only a fragment of its pathway.

reaction | equation | compartment | EC | gene rule | PMID
rxn03872 | H2O + 6-Oxo-2-hydroxycyclohexane-1-carboxyl-CoA -> 3-Hydroxypimeloyl-CoA | cytosol | - | - | -
rxn03872 | H2O_mt [cytosol] + 6-Oxo-2-hydroxycyclohexane-1-carboxyl-CoA_mt [mitochondria] -> 3-Hydroxypimeloyl-CoA_mt [mitochondria] | several | - | - | -